Acetaminophen (part 1 of 8)
Homo sapiens, Comparative Toxicogenomics Database, MeSH D000082

Acetaminophen results in decreased expression of mRNA:
- AAK1, AASDHPPT, ABCA1, ABCA6, ABCA8, ABCA9, ABCB11, ABCB4, ABCB6, ABCC2, ABCC3, ABCC6, ABCE1, ABCG2, ABCG5, ABHD16A, ABHD2, ABLIM1, ABLIM3, ACACB, ACBD5, ACKR3, ACOX1, ACOX3, ACSL5, ACSM2A, ACSS3, ACTN1, ACTR3, ACVR1B, ADAM10, ADAM19, ADAMTS5, ADAMTS9, ADAMTSL3, ADAR, ADCY9, ADGRG6, ADGRL2, ADH1C, ADH5, ADNP, ADSL, AGAP1, AGFG1, AGFG2, AGGF1, AGL, AGPAT3, AGPS, AGTR1, AGTRAP, AGXT2, AHNAK, AJUBA, AK2, AKAP10, AKAP11, AKAP9, AKR1B10, AKR1C3, ALB, ALCAM, ALDH1A1, ALDH3A2, ALDH8A1, ALG14, ALPL, AMMECR1, AMOTL1, AMOTL2, AMPD2, ANAPC5, ANGPTL2, ANKFY1, ANKH, ANKIB1, ANKRD12, ANKRD17, ANKRD28, ANKRD36B, ANP32A, ANTXR2, ANXA10, ANXA11, ANXA4, AOPEP, AP1G1, AP1M1, AP3D1, AP5M1, APBB1IP, APEH, APOB, APOBEC3B, APOL1, APOL2, APOL3, APOL6, APOOL, APPBP2, AQP9, AR, ARF3, ARFGEF1, ARFGEF2, ARHGAP1, ARHGAP12, ARHGAP18, ARHGAP35, ARHGAP42, ARHGDIB, ARHGEF10L, ARHGEF12, ARID1A, ARL14, ARL6IP5, ARMCX5, ARRDC3, ART4, ASB7, ASCC3, ASXL1, ATE1, ATF1, ATG2B, ATIC, ATL3, ATM, ATP11A, ATP11C, ATP13A3, ATP1B1, ATP2A2, ATP2B2, ATP5PB, ATP6V0A1, ATP8B1, ATR, ATRN, ATRX, ATXN1, ATXN7, B4GALT1, B4GAT1, BABAM2, BAG6, BAIAP2L1, BBX, BCAT1 (PMID 21420995)
- BCL2L1, BCL3, BET1, BID, BIRC6, BIVM, BLNK, BLOC1S5, BLTP1, BLTP2, BLTP3A, BMAL2, BMI1, BOK, BPNT1, BPTF, BTBD7, BTF3L4, BTG3, BTN3A2, BTN3A3, C11orf52, C19orf12, C1GALT1C1, C2CD2, C2CD5, C2orf72, C3AR1, C4BPB, C5orf15, C6orf89, CALD1, CAP2, CAPN1, CAPN15, CAPN2, CAPRIN1, CARD10, CARD6, CARMIL1, CARNMT1, CASP1, CASP4, CASP6, CASP8, CAV1, CBR4, CBX7, CCDC14, CCDC198, CCDC50, CCDC86, CCL2, CCND1, CCNT2, CCR1, CCT6A, CD109, CD2AP, CD48, CD58, CD9, CD93, CDC123, CDC23, CDC25B, CDC42SE1, CDH1, CDK14, CDK6, CEACAM1, CEBPD, CENPV, CEP120, CERK, CES2, CFAP97, CFL2, CFLAR, CGN, CHD4, CHD7, CILK1, CKAP4, CKLF, CLCN3, CLDN1, CLDN2, CLIC1, CLINT1, CLIP1, CLMN, CLNS1A, CLPX, CLTC, CLUH, CMPK2, CMTR1, CMTR2, CNDP2, CNOT11, CNOT7, CNTN3, COASY, COBL, COG3, COG5, COG6, COG7, COIL, COL1A1, COL1A2, COL27A1, COL3A1, COL5A2, COL6A3, COMMD3, COP1, COPA, COPS5, COQ8A, COX15, COX18, CP, CPED1, CPM, CPN2, CPNE2, CPSF2, CPSF3, CPT2, CREB3L3, CROCCP2, CRYBG1, CRYZ, CSNK1D, CSNK1G1, CSTF2T, CTBP1, CTDSP1, CTDSP2, CTDSPL, CTNND1, CTSB, CTSC, CTSS, CUL4A, CUL4B, CUL5, CUX1 (PMID 21420995)
- CWC27, CXCL10, CXCL2, CXXC5, CYB5B, CYB5D1, CYP21A2, CYP26A1, CYP27A1, CYP2C18, CYP51A1, CYREN, DAO, DARS1, DAXX, DBI, DCAF13, DCAF6, DCAF8, DCP1B, DCPS, DCTPP1, DCUN1D4, DDB1, DDHD2, DDX17, DDX18, DDX20, DDX23, DDX28, DDX56, DDX60, DDX60L, DENND11, DENND1B, DENND2B, DENND2D, DENND4A, DENND4B, DENND5B, DENR, DFFA, DGAT2, DGUOK, DHODH, DHRS3, DHX33, DIAPH1, DIAPH2, DICER1, DIP2C, DIS3L, DLAT, DLG1, DLGAP1-AS1, DMD, DMXL1, DMXL2, DNAAF2, DNAAF5, DNAJC11, DNAJC13, DOCK5, DOCK7, DPH5, DPY19L3, DRAM1, DRAM2, DST, DTWD1, DTX3L, DTX4, DUSP16, DYM, DYSF, ECD, ECHDC2, ECI2, ECSCR, EDEM3, EDRF1, EEA1, EEF1E1, EEF2K, EFCAB14, EFHC1, EFNA1, EFR3A, EGFR, EGLN1, EHBP1, EIF2AK2, EIF2AK4, EIF4B, EIF4G1, EIF4G3, ELAC2, ELF3, ELK3, ELMO1, ELMOD2, ELOVL6, ELP1, ELP3, EML3, EML4, EMP2, ENAH, ENO1, ENPEP, ENTPD5, ENTPD6, ENTREP3, EPB41, EPB41L4B, EPM2AIP1, EPS8L2, ERBB2, ERBB3, ERBIN, ERGIC2, ERI1, ERI2, ERICH5, ERO1A, ETNPPL, ETS2, ETV6, EVA1A, EXD2, EXOC5, EXT1, EXTL2, FABP4, FABP5, FADD, FADS2, FAHD1, FAIM, FAM111A, FAM114A1, FAM120A, FAM135A, FAM149A, FAM171A1, FAM20A, SACK1H, FAM86B1, FAN1, FANCL (PMID 21420995)
- FARP1, FAS, FASTKD1, FASTKD3, FAT1, FBXL17, FBXO28, FBXO3, FBXO6, FBXO7, FBXO9, FBXW11, FCAMR, FCHO2, FCHSD2, FDPS, FIGN, FJX1, FLNB, FLOT2, FLRT3, FLVCR2, FMO4, FN1, FNDC3A, FNDC3B, FOSL2, FOXA2, FOXK1, FOXP1, FPR3, FRMD4A, FRMD6, FRY, FSAF1, FST, FTSJ1, FUBP1, FUNDC1, FYB2, FYCO1, FZD4, GALM, GALNT2, GAR1, GART, GAS2, GASK1B, GATAD2A, GBP2, GBP3, GBP4, GCC2, GCN1, GCNT2, GCNT3, GDA, GEMIN6, GFM1, GHR, GIMAP4, GIMAP6, GIT2, GJB1, GJB2, GK, GK3, GLDC, GLE1, GLIPR1, GLT1D1, GMEB1, GMFB, GNG12, GNPAT, GNPNAT1, GOLGA3, GOLPH3, GORAB, GPAM, GPATCH4, GPC6, GPD1, GPRC5B, GPX2, GRAMD1C, GRB14, GRTP1, GSAP, GSDMB, GSE1, GSPT1, GSPT2, GTF2H1, GTF2I, GTF3A, GTF3C2, GTF3C6, GUF1, GYPC, H6PD, HABP2, HACD3, HAUS1, HAUS4, HDAC1, HDGF, HDHD5, HEATR1, HEATR3, HEATR5A, HELZ, HINT1, HIP1, HIPK2, HLTF, HMG20A, HMGCS1, HNF1B, HNMT, HNRNPH3, HNRNPUL1, HOOK1, HPS5, HS3ST3B1, HSD17B11, HSD17B2, HSD3B7, HTRA1, IARS2, IBTK, ICAM1, ICAM2, ID1, IDH1, IFI16, IFI44, IFIH1, IFIT1, IFIT2, IFIT3, IFITM1, IFNAR1, IFNGR2, IFT74, IFT80, IFT88, IGF2R, IKBKB, IL10RB (PMID 21420995)
- IL15RA, IL1R1, ILK, IMPACT, INHBB, INPP1, INPP5A, INSIG2, INSR, INTS13, INTS3, INTS6, IPO11, IPO4, IPO5, IPO7, IPO8, IQCK, IQGAP2, IQSEC1, IRAK1, IREB2, IRF2, IRF2BP2, IRF2BPL, IRF3, IRF9, IRS1, ISG20, ITCH, ITGAV, ITGB5, ITPR2, ITPRIPL2, ITSN2, JMJD1C, KANK1, KANSL1, KARS1, KAT14, KCND3, KCNT2, KCTD14, KCTD20, KDM2A, KDM3B, KDSR, KEAP1, KHK, KIAA0930, KIAA1143, KIF13B, KIF16B, KIFAP3, KLF13, KLF3, KLHDC10, KLHDC3, KLHL36, KLHL42, KLHL5, KMO, KMT2D, KMT2E, KPNA1, KPNB1, KRIT1, KRT18, KRT8, KYNU, L3HYPDH, LACTB2, LAD1, LAMA4, LAMB1, LAP3, LARP1, LARP4, LARP7, LARS2, LAS1L, LASP1, LCLAT1, LCOR, LCP2, LDB2, LEAP2, LEPROTL1, LGALS8, LGALSL, LIAS, LIMA1, LIMCH1, LIMD1, LIPG, LONP2, LPGAT1, LPIN2, LPP, LPXN, LRBA, LRG1, LRP10, LRP5, LRRC40, LSM14A, LSS, LTN1, LXN, LY96, LYPLAL1, LYVE1, M6PR, MACF1, MAGEF1, MAGI1, MAL2, MAN1A2, MAN2A1, MANSC1, MAOA, MAP3K13, MAP3K20, MAP3K5, MAP4, MAPK14, MAPKAP1, MAPKAPK3, MASP1, MAVS, MBD4, MBNL1, MBNL2, MBTD1, MCAT, MCC, MCM3AP, MDM2, MDN1, MEAF6, MECOM, MED12, MED25, MED6, MEIS2, MET, METAP2, METTL13, METTL18, METTL3 (PMID 21420995)
- MFF, MFN1, MFN2, MGAT4B, MGLL, MGME1, MGST2, MIEF1, MIGA1, MINK1, MITD1, MKLN1, MLEC, MLKL, MLLT10, MLLT6, MLXIP, MMAA, MMACHC, MMRN2, MORC2, MORC2-AS1, MPDZ, MPHOSPH8, MPST, MRPL16, MRPL22, MRPL39, MRPL4, MRPL43, MRPL46, MRPS11, MRPS18B, MRPS31, MRTFB, MS4A4A, MSI2, MSN, MSRB1, MSTO1, MTAP, MTDH, MTERF2, MTERF4, MTHFD1L, MTHFR, MTIF2, MTMR1, MTMR11, MTMR4, MTO1, MTR, MTREX, MTSS1, MTTP, MTUS1, MUC20, MVP, MX1, MYD88, MYLK, MYO15B, MYO1B, MYO1C, MYO5B, MYO5C, MYRF, MYRIP, N4BP2, N4BP2L2, NAA25, NABP1, NACC2, NADK, NAPEPLD, NAT2, NAT8, NAV2, NBN, NCEH1, NCOA7, NCOR1, NCOR2, NDC1, NDST1, NDUFAF6, NECTIN2, NEDD4, NEK3, NF1, NFIA, NFIB, NFIC, NFX1, NGEF, NHLRC3, NHSL1, NHSL3, NID1, NIF3L1, NINJ2, NIPAL2, NLN, NLRC5, NME6, NME7, NMI, NMRK1, NMT1, NNMT, NOL10, NOL4L, NOL8, NOL9, NOP16, NOTCH2, NOTCH4, NPC1L1, NR1H4, NR1I2, NR2C1, NR2F2, NR2F6, NR5A2, NRAS, NRDC, NREP, NRP1, NSMCE4A, NSUN5, NSUN6, NT5E, NTN4, NTPCR, NUB1, NUDT12, NUDT21, NUDT5, NUDT7, NUMA1, NUP107, NUP133, NUP35, NUP37, NUP50, NUP62, NUP85, NUP88, OAF, OARD1 (PMID 21420995)
- OAS1, OAS3, OBSL1, OCIAD2, OIP5-AS1, OIT3, OMA1, ONECUT2, OPA1, OPTN, ORC5, ORMDL3, OSMR, PAFAH2, PAIP1, PALM2AKAP2, PALMD, PAN2, PANX1, PAPSS2, PAQR9, PARP1, PARP12, PARP14, PARP4, PARP9, PATJ, PATL1, PCK1, PCM1, PCOLCE2, PCSK9, PDCD6IP, PDIA5, PDLIM5, PDS5A, PDS5B, PDSS1, PDXDC1, PDXK, PDZK1, PECAM1, PER2, PEX12, PEX13, PEX3, PFAS, PFKFB1, PGCKA1, PGK1, PGM1, PGPEP1, PHACTR2, PHF11, PHF14, PHF23, PHKA2, PHKB, PHLDB2, PHYKPL, PI15, PIBF1, PIEZO1, PIGC, PIGM, PIGW, PKP2, PKP4, PLA2G4C, PLCL2, PLD1, PLEC, PLEKHA1, PLEKHA5, PLEKHG3, PLG, PLIN3, PLOD3, PLP2, PLPP3, PLPP6, PLS1, PLS3, PLSCR1, PLSCR4, PLVAP, PLXNB1, PLXNB2, PM20D2, PMS1, PNISR, PNPLA3, PNPT1, POGLUT3, POLR1B, POLR3B, POLRMT, POMGNT1, POSTN, PPARA, PPID, PPIL1, PPIL3, PPIP5K2, PPL, PPP1R10, PPP1R14B, PPP1R16A, PPP1R18, PPP1R3B, PPP2R5E, PPP4R1, PPP4R2, PPP4R3A, PPP4R3B, PPRC1, PRDM10, PREB, PREPL, PRKAA1, PRKAB2, PRKAR2A, PRKCA, PRKCZ, PRKD3, PRKDC, PRMT5, PRORP, PROX1, PRP4K, PRRC2C, PSD4, PSMB10, PSMB2, PSMB7, PSMB8, PSMB9, PSMC2, PSMD12, PSMD5, PSMF1, PSMG1, PSMG2, PSMG4, PTGFRN, PTGR1, PTGR3, PTP4A1, PTPA, PTPN11 (PMID 21420995)
- PTPN3, PTPRF, PTPRJ, PUM2, PUS10, PWWP3A, QSER1, QTRT2, RAB11FIP3, RAB1A, RAB20, RAB27A, RAB29, RAB3GAP2, RABGAP1L, RABGGTA, RAD50, RALGAPA2, RALGAPB, RALGDS, RANBP2, RANBP6, RAP1GAP, RAP2C, RARRES1, RBBP7, RBBP9, RBKS, RBM26, RBM39, RBM47, RBM7, RBMX, RCAN1, RDH10, RERE, REV3L, REXO2, RFC1, RFC4, RFTN1, RFX5, RGL1, RGS14, RGS3, RHOBTB3, RHOT1, RHOU, RICTOR, RIF1, RIGI, RIN2, RIOX2, RMDN1, RNASE4, RNF123, RNF14, RNF170, RNF213, ROBO4, RORC, RPA1, RPE, RPRD1B, RPRD2, RPS24, RPS27L, RREB1, RRM1, RRP15, RRS1, RSAD1, RSBN1L, RTKN, RTL6, RTP4, RUFY2, RUFY3, RUSC1-AS1, RUVBL1, RXRA, S100A10, S100A13, SALL1, SAMD12, SAMD4B, SAMM50, SATB1, SCAF11, SCARB1, SCD, SCFD2, SCHIP1, SCLY, SCRN3, SCYL3, SDAD1, SDC1, SDSL, SEC14L4, SEC16A, SEC16B, SEC23IP, SEC24A, SEC24C, SEC62, SEH1L, SEMA4B, SENP6, SEPSECS, SERBP1, SERPINA10, SETD7, SF3B3, SFN, SFXN1, SFXN4, SGK2, SGPL1, SH2D4A, SH3D19, SHC1, SHFL, SHH, SHISA5, SHROOM3, SHTN1, SINHCAF, SIRPA, SKAP1, SKP2, SLA, SLC11A2, SLC13A5, SLC16A7, SLC17A2, SLC17A9, SLC18B1, SLC22A23, SLC22A7, SLC23A2, SLC25A13, SLC25A16, SLC25A37, SLC25A45, SLC25A46, SLC25A47, SLC27A4, SLC28A1, SLC2A2 (PMID 21420995)
- SLC2A3P1, SLC30A6, SLC30A7, SLC31A1, SLC33A1, SLC35A3, SLC35B2, SLC35B4, SLC35C1, SLC35D1, SLC35D2, SLC35E1, SLC35E2B, SLC35F5, SLC35F6, SLC38A1, SLC38A4, SLC38A9, SLC39A14, SLC3A1, SLC40A1, SLC43A3, SLC45A3, SLC4A1AP, SLC4A4, SLC61A1, SLC7A7, SLC9D1, SMAD3, SMAGP, SMARCA1, SMARCA2, SMARCA4, SMARCA5, SMARCAD1, SMARCAL1, SMARCE1, SMC1A, SMC3, SMYD2, SNRNP35, SNX10, SNX14, SNX19, SNX27, SOCS2, SOCS5, SOD2, SORBS2, SP100, SP110, SP140L, SPECC1L, SPG11, SPIDR, SPON2, SPRED2, SPTBN1, SPTLC3, SQOR, SRSF8, SSBP1, ST6GAL1, STAG2, STAMBPL1, STAP2, STAT1, STAT2, STAT6, STC1, STEAP1, STK38, STRN3, STS, STT3A, SVIL, SYNCRIP, SYNE1, SYNE2, SYNE3, SYNJ2BP, SYT17, TAB3, TACC2, TACO1, TAF11, TASOR, TBC1D2B, TBC1D5, TBC1D8B, TBC1D9, TBCK, TBL1X, TBL1XR1, TBL3, FASTKD4, TCAIM, TCEA3, TCEAL8, TCF12, TCF7L2, TDG, TDRD7, TEFM, TENT2, TEP1, TF, TFB1M, TFG, TFPI, TGFBI, TGIF1, TGM2, THBS1, THNSL1, THOC7, THRSP, THYN1, TIA1, TIMM21, TK2, TKT, TLK1, TLR3, TM4SF18, TM4SF4, TM7SF3, TM9SF2, TM9SF3, TMCC1, TMEM138, TMEM161B, TMEM209, TMEM223, TMEM267, TMEM69, TMEM87B, TMF1, TMPO, TMPRSS2, TMTC4, TMX1, TNFAIP1, TIPE1, TNFRSF11B, TNFRSF1A, TNFSF10, TNFSF11, TNRC18P2, TNRC6A (PMID 21420995)
- TNRC6B, TNS1, TNS2, TNS3, TOMM40L, TOPBP1, TP53, TPCN1, TPM1, TPP2, TRAF3, TRAF3IP2, TRAF4, TRAFD1, TRAM2, TRAPPC12, TRIB2, TRIM14, TRIM21, TRIM22, TRIM25, TRIM27, TRIM38, TRIM41, TRIM44, TRIM47, TRIM5, TRIM69, TRIM8, TRIOBP, TRIP11, TRIP4, TRIP6, TRMT10C, TRMT13, TRMT1L, TRMT61B, TRNP1, TRRAP, TRUB1, TSC2, TSLP, TSN, TSPAN4, TSPAN8, TSTD2, TTC14, TTC17, TTC27, TTC3, TTC31, TTPA, TUBGCP3, TUBGCP5, TYMP, TYMS, U2SURP, UBA6, UBE2E1, UBE2K, UBE2L6, UBE3C, UBE4B, UBR1, UBR2, UBR5, UEVLD, UGDH, UGP2, UGT2B15, UNC5CL, UNG, UQCC1, URGCP, UROD, USF3, USP24, USP32, USP4, USP40, USP42, USP48, USP9X, UTP11, UTP14C, UTP18, UTP25, UTP3, UTP4, UTRN, UVSSA, VAMP5, VAMP8, VARS1, VARS2, VCAN, VEGFA, VIL1, VNN1, VNN2, VPS13A, VPS13B, VPS13D, VPS35L, VPS36, VPS50, VPS54, VSIG10, VWA8, WAPL, WASHC5, WBP1L, WDR11, WDR12, WDR13, WDR36, WDR4, WDR43, WDR6, WDR7, WDR72, WDR74, WDR81, WNT3, WSB2, WWC1, WWP1, WWP2, XAF1, XBP1, XDH, XIAP, XPNPEP1, XPO7, XRCC5, XYLB, YAE1, YAP1, YBEY, YTHDC2, ZBED1, ZBED10P, ZBED5, ZBTB20, ZBTB33, ZBTB38, ZBTB44, ZBTB7A, ZC3H4, ZC3HC1 (PMID 21420995)
- ZCCHC24, ZDHHC14, ZFP36L1, ZFP36L2, ZFTA, ZHX2, ZMYM4, ZMYND8, ZNF106, ZNF12, ZNF146, ZNF189, ZNF281, ZNF302, ZNF33A, ZNF507, ZNF512B, ZNF561, ZNF638, ZNF652, ZNF655, ZNF689, ZNF770, ZNF805, ZNHIT6, ZNRF3, ZZEF1 (PMID 21420995)
- A1CF, AADAC, ABAT, ABCA12, ABCB7, ABCC6P1, ABCC6P2, ABCC9, ABCG8, ABHD14A, ABRACL, ACAD9, ACADL, ACADM, ACADS, ACKR2, ACMSD, ACO1, ACOT12, ACP3, ACSF2, ACSL4, ACSM2B, ACSS2, ACTL8, ACTR3C, ADA, ADAMTS20, COQ8A, ADH4, ADH6, ADRA1A, ADSS1, AFM, AFMID, AGBL2, AGBL5, AGMO, AGT, AIG1, AKAP19, AKR1C2, AKR1C4, AKR1C6P, AKR1D1, ALAD, ALDH1L1, ALDH3A1, ALDH4A1, ALDH5A1, ALDH7A1, ALDH9A1, ALDOC, ALG1L1P, ALKBH2, ALKBH8, AMBP, AMDHD1, AMN, ANGPT1, ANGPTL3, ANK3, ANKRD29, ANKRD30BP3, ANKRD36BP1, ANKRD44, ANKS4B, ANLN, ANO3, ANPEP, ANXA6, ANXA8, ANXA8L1, ANXA9, AOC1, AOX1, AOX2P, AP1M2, AP1S1, APCS, APMAP, APOA1, APOA2, APOBEC3A, APOBEC3C, APOBEC3G, APOBEC3H, APOC1, APOE, AQP11, AQP7P3, ARG1, ARHGAP11A, ARHGAP19, ARHGAP8, ARHGEF16, ARHGEF39, ARRB2, ASB13, ASB4, ASB8, ASGR2, ASIC5, ASPA, ASPM, ASTN2, ATF6B, ATG4A, ATOH8, ATP1A2, ATP5F1A, ATP5F1C, ATP5MC1, ATP5PF, ATP5PO, ATP6V0E2, ATP8B3, ATXN7L1, AURKB, AZGP1P1, B3GNT3, BAAT, BATF2, BBOX1, BCHE, BCKDHA, BCKDHB, BDH2, BEX3, BGLAP, BHMT2, BIRC5, BKGD, BNIP1, BPHL, BABAM2, BRINP3, BRWD3, BTD, BTNL8, BUB1B, C12orf75, C14orf93, C15orf62, C1orf115, C1orf220, C1RL, C2, C21orf58, DEMA1 (PMID 29067470)
- C4A, C4BPA, C4orf33, C5, C6, C8A, C8B, C8G, CA9, CACNB2, CALCRL, CARD16, CARD8, CASKIN2, CASP10, CASP14, CAT, CAVIN2, CBLN3, CCDC120, CCDC125, CCDC152, CCDC170, CCDC191, CCDC34, CCDC51, WASHC3, CCDC68, CCDC9B, CCL14, CCL15, CCN5, CD1D, CD302, CD74, CDC14B, CDC20B, CDC25C, CDCA3, CDH10, CDK1, CDK18, CDK5, CDK5RAP2, CDKN2C, CDNF, CENPF, CENPO, CES5A, CFHR2, CFHR5, CFI, CGNL1, CHCHD1, CHD3, CHN2, CHRD, CHRDL2, CHST13, CHST4, CIAO2A, CIDEB, CIDEC, CIP2A, CISD3, CIT, CLDN14, CLDN16, CLDN3, CLDN7, CLDND2, CLEC2B, CLRN3, CLSTN3, CMBL, CMPK1, CNGA1, CNTLN, CNTNAP4, COA4, COA7, COG4, COL18A1, COL21A1, COL28A1, COL4A5, COLQ, COQ5, COQ6, COX14, COX6A2, COX6B1, COX7A2, COX7C, CPA6, CRADD, CRB3, CRHR1, CRIP3, CRISPLD1, CRP, CRYAB, CRYL1, CRYM, CSMD3, CSPG4, CSRNP3, CST7, CT55, CTPS2, CTSO, CUEDC2, CUTC, CUX2, CXADR, CXCL1, CXCL13, CXCL3, CYB5R5, CYBA, CYGB, CYP1A1, CYP21A1P, CYP2A6, CYP2B6, CYP2B7P, CYP2C19, CYP2C8, CYP2C9, CYP2E1, CYP2J2, CYP3A4, CYP3A5, CYP4B1, CYP4F22, CYP4X1, CYP7B1, CYP8B1, DAAM2, DAB1, DARS2, DBH, DBT, DCAF11, DDC, DDO, DDT, DDTL, DENND1C, DEPDC1 (PMID 29067470)
- DEPDC7, DERA, DFFB, DHCR24, DHRS2, DHTKD1, DHX58, DIAPH3, DIO1, DIRAS3, DKK1, DLD, DLGAP5, DMGDH, DMTN, DNAAF10, DNAJC17, DNAJC22, DNAJC28, DNAJC7, DNALI1, DNER, DNPH1, DOLPP1, DPYD, DPYS, DUSP9, DYNC2LI1, E2F8, EBP, EBPL, ECHDC3, ECHS1, ECM2, ECT2, EDN2, EDNRB, EFCAB11, EGFL8, EHMT2, EMB, EMILIN3, EMX1, ENKUR, EPHX2, EPS8L3, ERAP2, ERG28, ERP27, ESCO2, ESD, ESPL1, ESPN, ESRP2, ESRRG, ETFA, ETFBKMT, ETNK2, ETV1, EVPLL, EXTL1, EYA1, F10, F13B, F2, F5, F9, FABP1, FADS1, FAH, FAM13A, FAM13C, FAM162A, FAM184A, FAM47E, RIPOR2, FAM78B, TSLIG3C, FANCD2, FARS2, FASN, FAXDC2, FBLN7, FBXO2, FBXO25, FCGRT, FCSK, FDFT1, FGB, FGD4, FGG, FGGY, FGL1, FH, FILIP1, FKBP5, FKBP8, FMNL1, FMO3, FMO5, FN3K, FOLR1, FOXRED1, FPR1, FRAT1, FRAT2, FRK, FSIP2, FSTL1, FSTL5, FUOM, FYN, G6PC1, GALNT15, GALNT5, GALT, GAMT, GATD3, GBA3, GC, GCHFR, GCKR, GDI2, GDPGP1, GFRA1, GGT8P, GHDC, GIMAP2, GINS1, GINS3, GIPC2, GLIPR1L1, GLMP, GLS2, GLYATL1, GMPR2, GNAL, GOLGA2P5, GOLT1A, GPM6B, GPR87, GPR88, GRAMD1B, GRAMD2B, GRB7, GRHPR, GRIA3, GSN, GSTA4, GSTK1 (PMID 29067470)
- GSTM1, GTSE1, GYS2, HAAO, HADH, HAL, HAMP, HAO1, HAO2, HCFC2, HDHD3, HEXIM2, HFE, HGD, HIBCH, HJURP, HJV, HLA-DRB1, HMGCR, HMGCS2, HMGN3, HMMR, HNF1A, HNF4A, HNRNPA1, HOXA3, HOXB13, HPGD, HPX, HRCT1, HRG, HROB, HSD11B1, HSD11B2, HSD17B3, HSD17B6, HSD17B7, HSD17B7P2, HSD17B8, HSPA8, HSPB1, HSPB2, HSPB8, HULC, HYAL1, HYKK, ICA1, ID2, IDI1, IFT27, IFT70A, IFT70B, IKBKE, IL1R2, IL22RA1, IL32, IL6R, INSIG1, IQGAP3, ITFG1, ITGAM, ITIH1, ITIH2, ITIH4, ITPA, IYD, JADE1, JKAMP, KBTBD4, KBTBD7, KC6, KCNH7, KCNH8, KCNJ16, KCNJ8, KCNMB4, KCTD3, KDELR3, KDM8, KDR, KIAA0040, KIF18B, KIF20A, KIF23, KIF2C, KIF4A, KIFC1, KISS1, KLF15, KLHDC2, KLHDC7A, KLKB1, KNG1, KNTC1, L3MBTL3, LAIR1, LAPTM4B, LBP, LDHD, LDLRAD4, LGALS3BP, LIN7A, LINC01554, LIPC, LMBRD1, LMNB1, LMNTD2, LPAR6, LPCAT3, LPIN1, LPIN3, LRFN5, LRIG3, LRMDA, LRRC31, LRRC45, LRRC61, LRRK2, LY6E, LYPD1, MACROH2A2, MAD2L1, MAGED1, MAML3, MAN1A1, MANEA, MAP2K6, MARCHF1, MARCHF2, MARVELD3, MAT1A, MBNL3, MCRIP2, MDH1, MEST, METTL5, MFSD2A, MGMT, MGP, MINDY1, MIR1268A, MIR1268B, MIR128-1, MIR130B, MIR185, MIR192, MIR210, MIR216B, MIR29B1, MIR33B (PMID 29067470)
- MIR3605, MIR7974, MIR92B, MITF, MKI67, MLIP, MLX, MMAB, MME, MMP19, MMP7, MMUT, MOCS1, MOGAT1, MPI, MPPE1, MPZ, MPZL2, MPZL3, MREG, MRO, MRPL13, MRPL24, MRPL27, MSRB2, MST1, MST1L, MST1P2, MT1F, MTA3, MTCH2, MTHFD1, MTMR3, MVK, MYH14, MYL12B, MYL6B, NAALAD2, NCALD, NCAPD2, NCAPG, NCAPG2, NCKAP5, NCOA2, NDC80, NDRG2, NDUFB3, NDUFB4, NDUFB5, NDUFS3, NDUFV1, NDUFV2, NEIL3, NELFCD, NFS1, NHERF4, NIPSNAP3A, NIT2, NNT, NOS1AP, NOXA1, NPY6RP, NQO1, NR1I3, NRG4, NSDHL, NSG1, NUBPL, NUDT13, NUDT16, NUF2, OAS2, OGDHL, OLFM2, OLFML3, OPLAH, OSBPL5, OSGEPL1, OTC, OTX1, OXA1L, OXNAD1, PAGE2B, PAH, PAK1, PANK1, PARP10, PASK, PBK, PBX1, PCBD1, PCSK6, PCYT2, PDE11A, PDE7B, PDE8B, PDK3, PDLIM2, PDZK1IP1, PEPD, PEX11A, PEX5, PEX7, PGAP3, PGC, PGLYRP2, PGM5, PHYHD1, PIAS1, PICK1, PIEZO2, PIGB, PIGK, PIGN, PIGR, PIK3AP1, PIK3C2G, PIK3IP1, PIN4, PIPOX, PKN3, PLA1A, PLA2G12B, PLA2G1B, PLA2G2A, PLA2G4A, PLAAT3, PLAAT4, PLCB1, PLCXD3, PLEKHA6, PLEKHA7, PLEKHG5, PLGLB2, PLXNC1, PMCHL2, PNPO, POLE2, PON1, PON2, PON3, POP1, POU3F3, POU5F1, PLPP3, PPARGC1A, PPARGC1B, PPCS, PPIG, PPP1R14D (PMID 29067470)
- PPP1R1C, PPP1R7, PRCD, PRDX2, PRDX3, PREX2, PRG4, PRICKLE2, PRKAG2, PRKAR2B, PRLR, PRODH, PRRG4, PRXL2A, PSCA, PSMB1, PSORS1C3, PSRC1, PSTPIP2, PTCHD4, PTPN6, PTPRQ, PWWP3B, PXMP2, QDPR, QPRT, RAB17, RAB37, RAB8A, RABEPK, RABL3, RAD51AP1, RANBP1, RAPGEF4, RASSF4, RASSF6, RASSF7, RBL2, RBM45, RBMS3, RBP1, RBP4, RBP5, RCN3, RDH16, RELCH, RETREG1, REX1BD, RGPD1, RIC3, RIDA, RILPL2, RMDN2, RND1, RNF125, RNF128, RNF43, RNF5, ROS1, RPL23AP64, RRM2, RTEL1, RTN4IP1, S100A2, S100A3, S100A4, S100A8, SASS6, SCGB1D2, SCGN, SCNN1A, SCP2, SCTR, SDHA, SDHB, SDHC, SDHD, SDK1, SDS, SELENBP1, SELL, SEMA3E, SEMA4C, SEMA4G, SENP7, SEPTIN4, SEPTIN6, SERPINA1, SERPINA4, SERPINA5, SERPINA7, SERPIND1, SERPINF1, SERPINF2, SETMAR, SFTPD, SGIP1, SH2D3A, SH3BGRL, SH3BGRL2, SHANK2, SHC2, SHMT1, SIGIRR, SKA3, SKIDA1, SLC10A1, SLC12A8, SLC15A1, SLC15A3, SLC16A13, SLC16A3, SLC19A1, SLC19A3, SLC1A3, SLC22A1, SLC22A17, SLC23A1, SLC24A1, SLC25A18, SLC25A20, SLC25A42, SLC26A1, SLC27A5, SLC29A2, SLC2A14, SLC30A10, SLC35G1, SLC37A4, SLC38A3, SLC38A6, SLC39A11, SLC43A2, SLC44A3, SLC44A5, SLC45A1, SLC46A3, SLC47A1, SLC47A2, SLC67A1, SLC67A1-AS, SLC9A9, SLCO1B1, SLCO2B1, SMARCC2, SMC2, SMLR1, SMOC1, SMPX, SNUPN (PMID 29067470)
- SNX4, SOD1, SORBS3, SORD, SOWAHA, SOX6, SPAG5, SPARC, SPATA46, SPC24, SPC25, SPINK1, SPINK5, SPINT3, SPP1, SPRYD4, SPRYD7, SRBD1, SREBF1, SREBF2, SRPX2, SSH3, SSPOP, SSTR5, ST3GAL5, ST3GAL6, STAC2, STEAP3, STING1, STOM, SUCLG1, SUGCT, SULT1A1, SULT1A2, SULT1B1, SULT1C2, SULT2A1, SUOX, SUV39H1, SYDE1, SYT1, SYTL1, TACC1, TANGO6, TAPBPL, TAPT1, TCAF2, TCEAL1, TCEANC2, TENM1, TEX11, THOC3, THPO, TM7SF2, TMBIM4, TMEM102, TMEM144, TMEM14A, TMEM160, TMEM176A, TMEM176B, TMEM192, TMEM198B, TMEM229B, TMEM238, TMEM26, CDC50B, TMEM37, TMEM74B, TMPRSS6, TMT1A, TMUB1, TNFRSF10C, TNFRSF14, TNIP3, TNNI2, TNXA, TNXB, TOP2A, TRIM10, TRIM31, TRIM34, TRMT9B, TRPM3, TSEN2, TSKU, TSNAXIP1, TSPAN6, TST, TTC22, TTR, TUBA3D, TWF2, TXNDC15, TXNIP, TXNRD2, TYW3, U2AF1, UBE3D, UBXN11, UBXN8, UFC1, UFSP2, UGT1A1, UGT1A6, UGT1A9, UGT2A3, UGT2B4, UGT2B7, UGT3A1, UNC5A, UPB1, USF1, USP18, USP35, USP43, UTP20, VEPH1, VPS52, VSNL1, VTN, VWA1, VWA5A, WAS, WDR18, XKRX, XRCC4, YPEL3, ZBTB7B, ZC3H13, ZIC5, ZMYM3, ZNF204P, ZNF219, ZNF277, ZNF320, ZNF385B, ZNF395, ZNF467, ZNF518A, ZNF552, ZNF573, ZNF608, ZNF618, ZNF76, ZNF883, ZNHIT1, ZRANB3, ZSWIM3, ZWINT (PMID 29067470)
- A4GNT, AADACL4, ACADVL, ACOT4, ACOX2, ACRV1, ACTRT3, ACY3, ADAM15, ADAM17, ADCK2, ADGRD1, ADGRF1, ADISSP, ADORA1, ADRB3, GPAT3, AGR3, AHSP, AKR1C1, ALDOB, ALG3, ALG8, ALOX15, ALX1, AMER2, ANAPC10, ANKRD18A, ANKRD40CL, ANKRD53, ANOS1, ANXA13, ANXA3, APOC3, APOC4, AQP1, AQP7, ARFIP2, ARHGAP33, ARHGAP40, ARHGEF11, ARHGEF4, ARL13A, ARL4D, ARL6, ARMC12, ARNT2, ARRDC4, ATP6V1B1, ATP8A2, AUNIP, AURKA, AVPR1B, B3GAT3, B3GNT9, BBC3, BCAS1, BCL2L11, BMP2, BMX, BPIFA1, BRD4, BSND, BST1, BTBD2, BTC, BTG4, C1orf116, C1orf94, C4orf46, CA1, CA4, CA8, CACHD1, CAMP, CAPN8, CASS4, CATSPERB, CBX6, CC2D1A, CCDC149, CCDC150, CCL11, CCL19, CCNA2, CCNO, CD24, CDC6, CDH13, CDH20, CDH6, CDKN2A, CDR1, CDSN, CELF3, CENPI, CES1, CFAP251, CFAP45, CFAP68, CFB, CFL1, CHIT1, CHN1, CHSY3, CIMAP2, CKAP2L, CLBA1, CLC, CLDN8, CLEC12A, CMKLR2, CNGA4, CNGB3, CNN1, CNR2, CNTNAP5, COL12A1, COL4A1, COL6A5, COX4I2, COXFA4L3, CPLANE2, CPTP, CR1, CRIPTO, CRYZL2P, CSAG1, CSMD2, CSN3, CTF1, CTH, CTNNAL1, CTSG, CTSL, CUL2, CXCL8, CXorf51A, CYP1B1, CYP39A1, CYP4F2, CYTH2, DAW1, DCAF16, DCAKD, DCDC2, DEFA5, DEFB127, DEPDC4, DHRS11 (PMID 26690555)
- DHX34, DLEU2, DLGAP2, DNAI2, DOCK1, DOK5, DPPA2, DRC1, DRC4, DTL, DUSP13B, DUSP14, DUX3, DXO, E2F3, EGF, EGFLAM, ELAVL3, ENDOU, ENDOV, ENPP1, ENPP6, ENPP7, ENTREP1, EOMES, ERCC4, ERG, ESRRB, EVI5L, EXD1, EXOC3L1, EYA2, F12, FA2H, FABP6, FAM106A, ZBED8, FAM223B, FAM3B, FAM9A, FBXL13, FBXO40, FCRL4, FGD6, FGF13, FILIP1L, FKTN, FLOT1, FOXA1, FOXF1, FRMD5, FXYD1, FXYD4, G0S2, GABBR2, GABRA5, GAL3ST1, GALNT14, GATA6, GBGT1, GCNT7, GDF3, GGCT, GIGYF2, GINS2, GJA1, GLA, GLP2R, GLYAT, GNA15, GNG11, GNMT, GOLGA8IP, GPATCH2, GPER1, GPR101, GPR137, GPR26, GPR32, GPR37, GPR62, GPR68, GPR85, GREM1, GRK4, GSTCD, GSTT4, GUCY2D, GZF1, H1-1, H19, H2BC15, H4C13, H4C9, HAVCR1, HBE1, HBG1, HCAR3, HCG9, HEMGN, HES1, HINT3, HLA-DRA, HMGB4, HOXC13, HOXD11, HOXD4, HP, HR, HSDL1, HTN1, HTR5A, ID4, IFI27, IFTAP, IGF2, IGF2BP1, IGFBP6, IL12RB1, IL26, IRAG1, IRF2BP1, IRF6, IRX2, ITGA11, ITLN2, KANK2, KCNH5, KCNIP1, KCNJ13, KCNK13, KCTD7, KIF11, KIF27, KIF3C, KLHDC9, KREMEN1, KRT16, KRT18P30, KRTAP8-1, L1CAM, LCN6, LDOC1, LECT2, LEP, LETM2, LGALS3, LINC00311, LINC00525, LINC00588 (PMID 26690555)
- LINC00852, LIPH, LMO1, LPAR3, LPCAT4, LRP1, LRRC15, LRRCC1, LRRN4CL, LTB4R, LUM, LY6G5B, LY6S-AS1, MAGEA1, MAGEB4, MAGEC1, MAP7D2, MAP7D3, MAPKAPK2, MAST1, MATN2, MCFD2, MDGA1, ME2, MED24, MED26, MEF2D, MEIS1, MELTF, MEPE, MGAT3, MIA2, MIB2, MICAL3, MLLT3, MLXIPL, MMP9, MND1, MRAP, MRPL52, MTOR, MUC6, MUCL3, MXRA5, MYEOV, MYF5, MYH11, MYH8, MYL4, MYO16, NAA11, NBEA, NCAPH, NDUFB1, NELL1, NETO1, NFKBIB, NFKBID, NID2, NKX6-3, NLRP2, NLRP6, NLRP7, NOA1, NPR3, NR0B1, NRBP2, NTRK3, NUDT4, NUP62CL, ONECUT1, OPHN1, OR12D3, OR1J4, OR1L4, OR1L8, OR2J2, OR2T11, OR51A2, OR5M3, OR8G1, OR8J1, OR9K2, OVCH1, PAGE1, PAGE4, PAK4, PALB2, PAX7, PAX8, PCDHB1, PDE1A, PDE2A, PDE4D, PDYN, PDZD11, PEBP4, PEX2, PFN2, PGAM5, PGAP1, PGLYRP1, PGLYRP3, PHC2, PHLDA1, PHLDA2, PHLPP2, PHOX2B, PI3, PIF1, PKD1, PKIB, PLCB4, PLCD3, PLCXD2, PLD3, PLK4, PMEL, PNMA6A, POFUT3, POLDIP3, POLQ, POTED, PPARG, PPIC, PPP1R1A, PPP1R3A, PPP2R2C, PPP2R5B, PQBP1, PRDM7, PRPS1, PRRX1, PRSS21, PRSS23, PRY2, PSG5, PTK7, PTPRN2, PUF60, PVR, PYROXD2, R3HDML, RAB30, RAB40C, RAI1, RAI2, RALYL, RARG, RASSF9 (PMID 26690555)
- RBP3, RCE1, RELN, RFFL, RFX4, RFX6, RGP1, RGS4, RGS7, RGS7BP, RHOV, RIC8B, RILP, RNF144B, RNF180, RNF183, RP1, RPH3AL, RPL26L1, RPP25, RRAGB, S100A12, S100B, S100G, S100P, SAA1, SALL4, SCGB3A2, SDC2, SDC3, SDC4, SDR42E1, SDR9C7, SERPINB2, SERPINC1, SERPINE3, SERTAD4, SESN3, SH3PXD2A, SH3PXD2B, SH3RF2, SLC17A4, SLC17A8, SLC22A13, SLC22A4, SLC25A28, SLC26A4, SLC27A2, SLC2A12, SLC30A1, SLC34A1, SLC4A1, SLC51A, SLC6A9, SLC7A3, SLC7A5, SMAD9, SMARCB1, SMCO2, SMIM29, SMPD3, SNX32, SOCS1, SPAG16, SPATA20, SPRR2D, SPTAN1, SRD5A3, SSH2, SSX1, ST7, ST8SIA3, STARD10, STX1B, STX5, SULT2B1, SV2B, SYN1, SYNGR1, SYTL4, TAC4, TAF15, TBX3, TCIM, TEK, TEKT5, TEX101, TFAP2A, TFAP2B, TFF3, TGFBR1, TGM7, TIE1, TLCD1, TLCD3A, TLN2, TMCC2, TMEM117, TMEM139, TMEM268, TMEM79, TMEM8B, TMEM94, TMOD1, TNC, TNFSF12, TNFSF14, TOM1L2, TP53I11, TPD52L1, TPPP3, TPSD1, TPX2, TRAIP, TREH, TRH, TRIM15, TRIM23, TRIM43, TRIM48, TRIM51, TRMT2A, TRO, TRPC1, TSHZ3, TSPAN11, TSPAN17, TTK, TTLL5, TTTY6, TUB, TUFT1, UAP1L1, UBD, UBE2D4, UBE2U, UBTF, UBXN10, UBXN6, UCHL1, UGT2B11, ULBP1, ULK1, UNC45B, UNC5B, UPP2, UQCR11, USP21, UXS1, VAMP1 (PMID 26690555)
- VCF2, VCX3A, VCX3B, VESTAR, VIPR2, VNN3P, WBP2NL, WDR25, WEE2, WNK3, WNT2B, WSCD1, WWOX, WWTR1, XAGE3, XPR1, XXYLT1, ZBTB46-AS1, ZDHHC5, ZFYVE19, ZGPAT, ZHX1, ZIC4, ZMAT5, ZMYND19, ZNF202, ZNF3, ZNF385D, ZNF414, ZNF480, ZNF614, ZNF627, ZNF687, ZNF714, ZNF75D, ZNF767P, ZP3, ZP4 (PMID 26690555)
- A3GALT2, AARD, AASS, ABHD16B, ABHD17C, ABLIM2, ABO, ACAA1, ACKR5, ACOT1, ACOT2, ACR, ACTN2, ADAM33, ADAMTS10, ADAMTS12, ADAMTS8, ADARB2, ADGRG3, ADGRL1, ADRA2A, ADRA2B, AFDN-DT, AGER, AGPAT2, AHSG, AIRE, ALKAL1, AMH, ANKRD16, ANKRD33B, ANP32E, APOA4, APOF, APOH, AREG, ARHGDIA, ARHGEF10, ARL6IP4, ARR3, ASCL4, ASGR1, ASTN1, ATOH1, ATP5F1D, AZU1, BACE2, BACH2, BAIAP2L2, BCO1, BEND3, BICRAL, BLK, BPNT2, C10orf95, C16orf89, C17orf75, C6orf136, C6orf15, C8orf74, C9orf85, CA7, CACNB4, CALCB, CALML4, CAMK2N1, CAND2, CARM1, CBR1, CBS, CCK, CCN2, CCND2, CCNL1, CCR6, CD1A, CD300LG, CD37, CD79A, CD81, CDH4, CDK19, CDK5R2, CDV3, CEACAM4, CELF4, CERS4, CFAP47, CFAP77, CGREF1, CHAD, CHRNA6, CHRND, CHST2, CHST8, CLDN9, CLEC10A, CLEC7A, CLIC5, CLIP3, CMTM2, CNIH3, COL13A1, COL4A4, COLEC12, COMTD1, COX7B, CPB2, CPLX1, CPZ, CRACDL, CRNN, CRYBA4, CSF3, CSF3R, CTDP1, CTNNA2, CTNND2, CTU1, CYCSP6, CYP2W1, DAZL, DCAF4L1, DDN, DDX39B, DEGS2, DENND2C, DHCR7, DHH, DHX30, DIPK2A, DLX3, DMBX1, DNAJC12, DOK6, DPP4, DSC1, DYRK2, E2F5, ECEL1, EEF1AKMT2, EEF1D, EFCC1, EFNA2, EIF2A, EIF3A, EIF3E, EIF4A1, EIF5A, ELF1 (PMID 22230336)
- EME2, EN1, ENC1, ENPP3, ETFB, F2RL3, SIRAL2, FAM174C, FAM215A, FAM27E5, FAM86DP, FASTKD2, FBN2, FBXO36, FCER2, FCN2, FETUB, FGF11, FGF21, FHAD1, FHOD3, FITM1, FLNC, FOXK2, FRRS1L, FTCD, FUT6, FZD5, GABPA, GALK2, GALNT9, GALR1, GAS1, GATM, GBX2, GCM2, GCSH, GDPD1, GJD4, GLI2, GLUL, GMCL1, GMDS, GNL3, GP1BB, GPC4, GPI, GPR139, GPR162, GPR20, GPR4, GRM5, GSG1L, GSX1, GUCA1A, GYG2, H2AJ, H2BC13, H2BC14, H2BC3, H3-3B, HADHB, HAGHL, HAPLN2, HBM, HBQ1, HDDC2, HDDC3, HES5, HGC6.3, HHIPL1, HLA-F, HMOX1, HNF4G, HOXD12, HPD, HSP90AB2P, HSP90B1, HSPA12B, HSPBP1, HSPD1, HTR1B, ICE1, IDNK, IFITM2, IFITM3, IGSF22, IGSF6, IL17C, IL17D, IL17RE, IL6ST, INHA, INHBA, INO80D, INSL3, INSM1, INTS10, IQSEC3, IRAK3, IRF4, KASH5, KCNC2, KCNE2, KCNJ11, KCNJ4, KCNK5, KCNN3, KCNQ2, KCNT1, KCP, KDM4C, KIAA2013, KLC4, KLHL30, KMT5C, KNCN, KRT1, KRT12, KRT5, KRT86, KTN1-AS1, LAIR2, LAMC3, LCE1D, LCE3A, LCE3B, LCP1, LELP1, LHFPL6, LIG3, LILRB5, LINC01602, LINC02899, LRRC71, LRRC8D, LRRN2, LUZP4, LY6G6C, LYAR, LYG1, MAB21L4, MACROD1, MAFB, MAGI2, MAIP1, MAP2K5, MAP7, MBD5, MCF2L2 (PMID 22230336)
- MEOX2, MIX23, MMP17, MOGAT2, MON1A, MORF4, MPHOSPH10, MROH9, MRPL15, MRPL23, MRPS34, MSMO1, MSX2P1, MTMR10, MXRA8, MYH1, MYH3, MYLK4, MZT2A, NANOS3, NAPSB, NARS2, NCBP2, NCCRP1, NUCLEOLIN, NCMAP, NDUFA10, NDUFA5, NDUFAF2, NDUFS1, NDUFS6, NEBL, NET1, NEUROG1, NKX1-2, NKX2-1, NLRP13, NME2P1, NME4, NOVA1, NPB, NPY2R, NRG2, NRXN2, NT5C, NTF3, NTM, NTNG2, NUDT8, NXNL2, NXPE4, ODAM, OLIG1, OR10G4, OR2G6, OR2H2, OR2J3, OR4D1, OSBP2, OSTC, OTOP2, OTUD4, OTUD7A, PACS2, PACSIN1, PAGE2, PAGE3, PANX2, PAQR6, PAX1, PBDC1, PBX2, PCGF2, PCP2, PDPK1, PEMT, PFKM, PGRMC1, PHACTR1, PHF21B, PI16, PIK3CA, PIP5K1B, PKD1L1, PKLR, PLA2G2D, PLEK2, PNKD, PNMA3, PNPLA7, POLR1C, POLR2E, PPA1, PPIL4, PPP1R8, PRAMEF10, PRDM13, PRDM16, PRELID2, PRM3, PROCA1, PRODH2, PROS1, PRPSAP1, PRSS27, PRSS41, PRTN3, PSMA3, PTH2, PTK2, PTPRK, PWP1, PYCR1, QRFP, RAB38, RAB3A, RAB6A, RAET1E, RAN, RASA1, RAX, RAX2, RBMXL3, RCOR2, RFK, RGN, RNASE2, RNF7, RPL12, RPL14, RPL22, RPL22L1, RPL37AP8, RPL6, RPL7, RPL9, RPRM, RPRML, RPS23, RPS25, RPS3A, RPS4Y2, RRP12, RSL24D1, RSPH6A, RSPO2, RTN1, RXFP3, SAP30L, SATB2 (PMID 22230336)
- SCARA5, SCGB1A1, SCN1B, SCT, SEC11C, SECISBP2, SERGEF, SF3B1, SGTA, SH2D3C, SH2D6, SHANK1, SHC3, SHD, SHLD2, SHMT2, SIX6, SLC22A14, SLC22A3, SLC22A6, SLC25A33, SLC27A3, SLC35F3, SLC38A11, SLC38A5, SLC39A5, SLC43A1, SLC4A8, SLC5A9, SLC6A8, SLC8A2, SMIM23, SMPDL3A, SNORA35, SNORA74A, SNORA75, SNORC, SNORD116-18, SNORD36B, SNORD44, SNORD50A, SNORD58A, SNORD74, SNORD79, SNORD82, SNX18, SOCS6, SOWAHC, SOX17, SPAST, SPHK1, SPOCD1, SRCIN1, SRRM4, SSB, ST20-AS1, STAB1, STAG1, STOX2, SUPT3H, SUSD3, SYMPK, SYNC, SYPL2, SYT6, TBC1D12, TBC1D22A, TBPL2, TBX21, TBXT, TCEA2, TCF3, TCF7L1, TDRD3, TEF, TEX29, TFAP4, TFB2M, TGIF2, THSD7B, TIMM17A, TJP3, TKFC, TLCD3B, TM4SF1, TMCO6, TMEM121, TMEM125, TMEM135, TMEM150A, TMEM70, TMEM89, TMIGD2, TMPRSS13, TMPRSS3, TNFRSF4, TNFRSF8, TOMM22, TOP2B, TPM4, TRAP1, TRPM5, TRPM8, TSNARE1, TSPAN12, TSPYL1, TSPYL3, TTC28, TTC38, TTC39C, TTLL10, TTLL12, TUBA3C, TWNK, TXN, UBE2NL, UNKL, UROC1, VSIR, VSX1, WDR3, WNT6, XPNPEP2, XPOT, YBX1P2, ZBTB16, ZC3H7B, ZFAND5, ZFP92, ZFPM2, ZNF22, ZNF229, ZNF391, ZNF428, ZNF444, ZNF469, ZNF496, ZNF503-AS2, ZNF616, ZNF827, ZXDA (PMID 22230336)
